SUCLA2
Organism: Homo sapiens
Identifier: Q9P2R7
Protein name: Succinate--CoA ligase [ADP-forming] subunit beta, mitochondrial

Regulation collected from pathway and interaction resources:
Signalling regulators without a cited paper, each activates SUCLA2: ACHE, CD40LG, CDK5, COLEC12, FAAH, MARCKS, PAWR, TGFB1, TNF [Wang]
Signalling regulators without a cited paper, each inhibits SUCLA2: LGI3, MBP [Wang]
Binding partners, no direction known: AGTRAP [HINT, HuRI, IntAct; PMID 26871637, 32296183]; ALAS2 [HPRD, MPPI, SPIKE; PMID 10727444, 16189514]; ARL6IP1 [HINT, HuRI, IntAct; PMID 26871637, 32296183]; CMTM5 [HINT, HuRI, IntAct; PMID 26871637, 32296183]

Intercellular roles and location: intracellular